# Poxviridae dUTP diphosphatase
KEGG ortholog K26529
Symbol: F2L
EC: 3.6.1.23

## Functional classification
KEGG Orthology (KO) > Brite Hierarchies > Viral protein families > Viral proteins
Enzymes > 3. Hydrolases > 3.6  Acting on acid anhydrides > 3.6.1  In phosphorus-containing anhydrides > 3.6.1.23  dUTP diphosphatase
Viral proteins > dsDNA viruses > Poxviridae

## Cross-references
GO: 0004170

## References
Slabaugh MB and Roseman NA. Retroviral protease-like gene in the vaccinia virus genome. Proc Natl Acad Sci U S A 86:4152-5 (1989) PMID:2657744
Roseman NA et al. Purification and characterization of the vaccinia virus deoxyuridine triphosphatase expressed in Escherichia coli. J Biol Chem 271:23506-11 (1996) PMID:8798559
